Organism: Homo sapiens

Regulation collected from pathway and interaction resources:
1. MAP3K3 (Mitogen-activated protein kinase kinase kinase 3) acts on [this gene product] [PhosphoPoint, SPIKE; PMID 14743216, 17145710]
2. Signalling regulators without a cited paper, each inhibits [this gene product]: PRKACA, RAPGEF3, RAPGEF4 [KEGG]
3. CEBPB (CCAAT/enhancer-binding protein beta) induces transcription of [this gene product] [ExTRI, KEGG; PMID 10510303, 22728165]
4. HIF1A (Hypoxia-inducible factor 1-alpha) induces transcription of [this gene product] [ExTRI, Pavlidis2021; PMID 22505354]
5. hsa-miR-199a-5p targets the mRNA of [this gene product] [miRTarBase; PMID 36920714]
6. hsa-miR-24-3p targets the mRNA of [this gene product] [miRTarBase; PMID 22139384]
7. Small molecules without a cited paper, each acts on [this gene product]: 126941 [CancerDrugsDB]
8. Binding partners, no direction known: CEACAM3 [HPRD, InnateDB; PMID 11708798]; CHGB [HPRD, SPIKE; PMID 16169070]; ERG28 [HPRD, SPIKE; PMID 16169070]; FOS [KEGG]; GAPDH [IntAct, Lit-BM-17; PMID 25417112]; GDF9 [HPRD, SPIKE; PMID 16169070]; IGSF21 [HPRD, SPIKE; PMID 16169070, 17145710]; KLC2 [HPRD, SPIKE; PMID 16169070, 17145710]; LRIF1 [HPRD, SPIKE; PMID 16169070]; NCF2 [HPRD, InnateDB; PMID 15642721]; NFKB1 [KEGG]; PDCD11 [HPRD, SPIKE; PMID 16169070]; PPIA [HPRD, SPIKE; PMID 16169070]; PRMT1 [HPRD, SPIKE; PMID 16169070, 16713569]; RAB17 [HPRD, SPIKE; PMID 16169070]; [this gene product] [BioGRID, HINT, HPRD, InnateDB, Lit-BM-17; PMID 10771424, 17553524, 23431180, 25597447, 27251136, 28573847, 29890074, 23483999]; S100A9 [HINT, HPRD, InnateDB, IntAct, Lit-BM-17, MPPI, SPIKE; PMID 10571075, 12553726, 15331440, 17553524, 23431180, 25417112, 25597447, 28573847, 29890074, 37198182, 9867828, 10976885, 20936779]; TP53 [BioGRID, HINT, HPRD, SPIKE; PMID 35654045, 16169070, 16713569]; TUBA4A [HPRD, SPIKE; PMID 16169070, 17145710]; UNC119 [HPRD, SPIKE; PMID 16169070]

Intercellular roles and location: extracellular, intracellular, ligand, plasma membrane, secreted

Target: S100A8
Identifier: P05109
Protein name: Protein S100-A8